Reaction: Cholesterol-ester-gla (MNXM164675) + H2O (WATER) = (6Z,9Z,12Z)-octadecatrienoate (MNXM3995) + cholesterol (MNXM726122)
Not balanced or not checked.
Compounds:
- Cholesterol-ester-gla (MNXM164675; biggM:HC02026)
- H2O (WATER; mnx:WATER), H2O, charge 0, SMILES [H]O[H]
- (6Z,9Z,12Z)-octadecatrienoate (MNXM3995; chebi:32391), C18H29O2, charge -1, SMILES CCCCC/C=C\C/C=C\C/C=C\CCCCC(=O)[O-]
- cholesterol (MNXM726122; chebi:16113), C27H46O, charge 0, SMILES CC(C)CCC[C@@H](C)[C@H]1CC[C@H]2[C@@H]3CC=C4C[C@@H](O)CC[C@]4(C)[C@H]3CC[C@]12C

The same reaction in each source database:
- BiGG: H+ + Chsterol c + Gamma-linolenic acid = H2O H2O + Cholesterol-ester-gla

Names: EC:3.1.1.13; sterol esterase
EC numbers: 3.1.1.13 (sterol esterase)
Source identifiers: BiGG r1182
MetaNetX MNXR105450
